D-sorbitol:oxygen oxidoreductase
KEGG reaction R11620

[Equation]
D-Sorbitol + Oxygen <=> alpha-D-Glucose + Hydrogen peroxide

[Compounds]
Oxygen (C00007, O2)
Hydrogen peroxide (C00027, H2O2)
alpha-D-Glucose (C00267, C6H12O6)
D-Sorbitol (C00794, C6H14O6)

[Substrate-product pairs]
alpha-D-Glucose / D-Sorbitol (RC00108)

[Pathways]
Fructose and mannose metabolism (map00051)

[Enzymes]
alditol oxidase (EC 1.1.3.41)

[Orthologs]
alditol oxidase (xyoA, aldO, K00594)
